MNXR171450: reaction in the MetaNetX namespace

Reaction: (L-glutamyl)(n)-gamma-L-glutamyl-L-glutamyl-[protein] + ATP + L-glutamate = (L-glutamyl)(n+1)-gamma-L-glutamyl-L-glutamyl-[protein] + ADP + phosphate
Not balanced or not checked.
Compounds:
- (L-glutamyl)(n)-gamma-L-glutamyl-L-glutamyl-[protein] (MNXM1088943; rheaP:15519)
- ATP (MNXM3; chebi:30616), C10H12N5O13P3, charge -4, SMILES NC1=NC=NC2=C1N=CN2[C@@H]1O[C@H](COP(=O)([O-])OP(=O)([O-])OP(=O)([O-])[O-])[C@@H](O)[C@H]1O
- L-glutamate (MNXM741173; chebi:29985), C5H8NO4, charge -1, SMILES [NH3+][C@@H](CCC(=O)[O-])C(=O)[O-]
- (L-glutamyl)(n+1)-gamma-L-glutamyl-L-glutamyl-[protein] (MNXM1088944; rheaP:15675)
- ADP (MNXM40333; chebi:456216), C10H12N5O10P2, charge -3, SMILES NC1=NC=NC2=C1N=CN2[C@@H]1O[C@H](COP(=O)([O-])OP(=O)([O-])[O-])[C@@H](O)[C@H]1O
- phosphate (MNXM9; chebi:43474), HO4P, charge -2, SMILES [H]OP(=O)([O-])[O-]

The same reaction in each source database:
- Rhea 60148: (L-glutamyl)(n)-gamma-L-glutamyl-L-glutamyl-[protein] + L-glutamate + ATP = (L-glutamyl)(n+1)-gamma-L-glutamyl-L-glutamyl-[protein] + ADP + phosphate + H(+)
